Reaction: L-asparagine (MNXM1107821) [side 1] + L-lysine (MNXM1364268) [side 2] + Na(+) (MNXM27) [side 1] = L-asparagine (MNXM1107821) [side 2] + L-lysine (MNXM1364268) [side 1] + Na(+) (MNXM27) [side 2]
Mass and charge balanced. Transport between compartments.

The same reaction in each source database:
- BiGG: L-Asparagine [cytosol] + Sodium [cytosol] + L-Lysine [extracellular] = L-Lysine [cytosol] + L-Asparagine [extracellular] + Sodium [extracellular]
- VMH: Sodium [extracellular] + L-asparagine [extracellular] + L-lysine [cytosol] => Sodium [cytosol] + L-asparagine [cytosol] + L-lysine [extracellular]

Names: Y+LAT2 Utilized transport

Source identifiers: BiGG r1967, VMH r1967
MetaNetX MNXR105878
